nimesulide (part 1 of 2)
Rattus norvegicus, Comparative Toxicogenomics Database, MeSH C012655

Nimesulide results in increased expression of mRNA:
- Abcb6, Abcc2, Abcc3, Abce1, Acaa1a, Acaa2, Aco1, Aco2, Acot2, Acot7, Acsl4, Adck5, Add1, Adprm, Adrm1, Adsl, Ahsa1, Aig1, Aimp2, Akr1a1, Akr7a2, Akr7a3, Akt1s1, Alas1, Aldh1a1, Aldh1a7, Alg12, Alg14, Ankrd24, Anxa4, Anxa7, Apex1, Apon, Aprt, Aqp8, Arpc5l, Arpin, Arpp19, Atf4, Atic, Atl2, Atp5if1, Atp5mc1, Atp6ap2, Atp6v0b, Atp6v0e1, Atp6v0e2, Atp6v1f, Atp6v1g1, Aup1, Aven, Banf1, Bccip, Bcs1l, Bet1, Blvrb, Bnip3, Bnip3l, Bola1, Bola2-ps4, Bola3, Bop1, Bysl, C10h17orf58, C10h5orf15, C18h18orf32, C1galt1c1, C1qbp, C20h6orf89, Cacybp, Canx, Ca8, Casp3, Cavin3, Cbr1, Ccdc6, Cct2, Cct3, Cct4, Cct5, Cct6a, Cct7, Cct8, Cdh17, Ces2, Cfl1, Cgrrf1, Chchd1, Chchd2, Chchd6, Chid1, Chordc1, Chpt1, Chrac1, Chuk, Churc1, Ciao2a, Ciapin1, Cidea, Cisd2, Cisd3, Cks1b, Cldnd1, Clip1, Clpp, Cltb, Cmbl, Cndp2, Cnih4, Commd5, Comtd1, Cops5, Coq10b, Coq6, Cox14, Cox17, Cox19, Cpt1a, Cpt2, Crat, Creg1, Creld1, Cryl1, Ctsl, Cyb5a, Cyb5b, Cyp20a1, Cyp2b12, Cyp2j3, Cyp3a9, Cyp4a1, Cyp4a3, Dazap1, Ddost, Ddx39a, Decr1, Decr2, Derl1, Desi1, Desi2, Dhdds, Dhrs4, Dhrs7, Dhrs7b, Dnaja3, Dnajb1, Dnajb11, Dnajb9, Dnajc15, Dnlz (PMID 24136188)
- Dnph1, Dph3, Dpm3, Dpy30, Dsc2, Dtd1, Dusp11, Ebna1bp2, Ebpl, Ech1, Eci1, Ecpas, Edem2, Eef1b2, Eef1d, Eef1e1, Eif2s1, Eif3b, Eif3i, Eif3m, Eif4a1, Eif4ebp1, Eif4g1, Eif5, Eif5a, Eloc, Emc10, Emc6, Emc7, Emc8, Enc1, Enpp2, Entpd5, Epb41, Ephx1, Eprs1, Erp44, Esd, Exosc4, Exosc5, Fam3a, Farsb, Fbl, Fbxo31, Fdx2, Fech, Fitm2, Fkbp11, Fkbp3, Fpgs, Ftcd, Ftl1, Fxn, Gaa, Gadd45a, Galk1, Gch1, Gclc, Gclm, Gda, Gde1, Ggct, Ggh, Ghitm, Glrx2, Glyat, Glyatl2, Gmppa, Gmpr2, Gmps, Gnl3, Golt1a, Gpat4, Gpt, Gsr, Gss, Gsta2, Gsta3, Gstm1, Gsta4, Gstm4, Gstp1, Gtf2h1, Gtf3a, Guk1, Hacl1, Hadhb, Hars1, Hdgf, Herpud1, Hibch, Higd1a, Higd2a, Hikeshi, Hint2, Hmgcr, Hmgn1, Hmox1, Hprt1, Hsd17b12, Hsd17b4, Hsdl2, Hsp90aa1, Hsp90ab1, Hspa13, Hspa8, Hspb1, Hspb8, Hspbp1, Hspd1, Hspe1, Hsph1, Htatip2, Hycc2, Hyou1, Iba57, Ifrd1, Ifrd2, Imp3, Imp4, Impdh2, Ipo4, Ipo5, Ipo7, Irak1, Isyna1, Jagn1, Jpt2, Kcmf1, Kctd5, Krt8, Kxd1, Kyat1, Lamtor1, Lamtor2, Lamtor4, Laptm4a, Leprotl1, Lrrc28, Ltbr, Magmas-ps1, Magoh, Malsu1, Manf, Map1lc3b, Map2k3, Marchf5, Marchf6, Mbd3, Mcm4, Mcm6 (PMID 24136188)
- Mcm7, Mcoln1, Mdm2, Med29, Mgll, Mgst2, Mia3, Mix23, Mlec, Mlycd, Mmgt1, Mocs2, Mogs, Mpc2, Mrpl12, Mrpl14, Mrpl17, Mrpl18, Mrpl19, Mrpl20, Mrpl22, Mrpl23, Mrpl24, Mrpl34, Mrpl38, Mrpl49, Mrpl50, Mrpl53, Mrpl55, Mrps14, Mrps18b, Mrps18c, Mrps27, Mrps33, Mrps34, Mrps35, Mrps7, Mrto4, Mtx1, Mydgf, Myo1g, Naa20, Naa38, Naa50, Nampt, Nap1l1, Nat8, Ndufa5, Ndufa7, Ndufab1, Ndufaf4, Ndufc2, Nedd8, Nhp2, Nifk, Nme1, Nomo1, Nop56, Npepl1, Nphp1, Nploc4, Nqo1, Nr1d2, Nsmce1, Nsun2, Nubp2, Nudc, Nudt4, Nudt7, Nus1, Nutf2, Obp3, Odc1, Orm1, Ostc, Otub1, Ovca2, Oxnad1, Pa2g4, Paics, Pald1, Paox, Parp1, Pbld1, Pcna, Pdia4, Pecr, Pef1, Pelo, Pex11a, Pex7, Pfdn5, Pgrmc1, Phb1, Phf5a, Pi4k2b, Pigx, Pim3, Pir, Pithd1, Pla2g12a, Plaa, Plpp2, Plpp5, Pnpla2, Pnpla7, Pnpla8, Pold4, Pole3, Pole4, Polr2g, Polr2i, Pomp, Pop5, Por, Ppa1, Ppan, Ppcs, Ppid, Ppil3, Ppm1k, Ppp1cb, Ppp1r14b, Prdx1, Prdx3, Prdx5, Prdx6, Preb, Prelid3b, Prkar1a, Prmt1, Prps1, Psenen, Psma1, Psma2, Psma3, Psma4, Psma5, Psma6, Psma7, Psmb1, Psmb2, Psmb3, Psmb4, Psmb5, Psmb6, Psmb7, Psmc3, Psmc4, Psmc5 (PMID 24136188)
- Psmd1, Psmd13, Psmd14, Psmd2, Psmd4, Psmd5, Psmd6, Psmd8, Psme3, Psme4, Psmg2, Ptdss2, Ptges3l1, Ptgr1, Ptp4a1, Pus1, Rab11a, Rab28, Rab2a, Rab34, Rab5if, Rabac1, Rack1, Ran, Rangrf, Rapgef4, Rbis, Rbx1, Rexo2, Rfc2, Rhbdd2, Rnf139, Rnf149, Rnf187, Rnf7, Rpl10a, Rpl13, Rpl13a, Rpl15, Rpl17, Rpl18, Rpl18a, Rpl22l1, Rpl23, Rpl27, Rpl34, Rpl35a, Rpl36a, Rpl37, Rpl38l1, Rpl9, Rplp0, Rplp1, Rpn1, Rps11, Rps12, Rps13, Rps14, Rps15, Rps15a, Rps16, Rps17, Rps19, Rps2, Rps20, Rps21, Rps27a, Rps3, Rps3a, Rps5, Rps9, Rpsa, Rwdd4, Sap18, Sar1b, Saraf, Scamp1, Scamp4, Scarb2, Sdf2l1, Sdhc, Sec11a, Sec11c, Sec61a1, Selenok, Serp1, Set, Setd4, Sf3b5, Sgpp1, Sigirr, Skp1, Slc12a2, Slc17a1, Slc17a3, Slc18b1, Slc22a1, Slc25a20, Slc25a38, Slc30a5, Slc33a1, Slc34a1, Slc35b1, Slc35b4, Slc35e3, Slc39a4, Slc3a2, Slc48a1, Slc6a9, Smim14, Smim26, Snrpd3, Snrpg, Snu13, Sod2, Spcs2, Spcs3, Spryd7, Sqstm1, Srm, Srsf4, Srxn1, Ss18l2, Ssr1, Ssr2, Ssr3, Ssr4, St13, Stard3nl, Stbd1, Stip1, Stk24, Stoml2, Sts, Sumo2, Swi5, Taf13, Tardbp, Tatdn2, Tbcb, Tbce, Tcp1, Tef, Tex2, Tex261, Tfam, Tfb2m, Tfrc, Timm10, Timm10b (PMID 24136188)
- Timm13, Timm17a, Timm29, Timm8a1, Timm8b, Tinf2, Tm2d1, Tm2d2, Tm2d3, Tm9sf3, Tmed2, Tmed3, Tmed7, Tmed9, Tmem106b, Tmem126a, Tmem147, Tmem14c, Tmem150a, Tmem205, Tmem208, Tmem248, Tmem258, Tmem259, Tmem33, Tmem38b, Tmem41a, Tmem50a, Tmem60, Tmem62, Tmem69, Tmem97, Tmem9b, Tmx1, Tnfrsf1a, Tomm20, Tomm40, Tomm5, Tomm6, Tor1a, Tpi1, Tpm1, Tprg1l, Trabd, Traf4, Trappc2l, Trib3, Trmt112, Tvp23b, Txn1, Txnl1, Txnrd1, Ube2i, Ube2k, Ube2n, Ube3c, Ubxn4, Uchl3-ps1, Uchl5, Ufd1, Ufm1, Ugdh, Uggt1, UGT1A6, UGT2B17, Umps, Ung, Uqcc2, Urah, Uri1, Usp10, Usp14, Usp39, Usp5, Vamp7, Vav2, Vkorc1l1, Vnn1, Vps26a, Vps29, Vwa8, Washc4, Wdr36, Wdr45, Wsb2, Wwc3, Xpo1, Xpot, Yif1a, Yipf5, Ypel5, Zpr1, Zwint (PMID 24136188)
- Nos2, Tnf (PMID 15135310)
- Tmprss2 (PMID 32808185)

Nimesulide results in decreased expression of mRNA:
- Aadac, Abat, Abca1, Abca8a, Abcg3l2, Acaca, Acly, Acox3, Acsf2, Acsl1, Acsl5, Adamts7, Adgrl2, Adhfe1, Adipor2, Afm, Agxt, Agxt2, Aif1, Ak4, Alcam, Aldh1b1, Amy1, Ang, Angptl3, Ankh, Anpep, Anxa3, Anxa5, Aopep, Aplp2, Apmap, Apoa5, Apol3l1, Apol7bl1, Arhgap24, Arhgdib, Arhgef19, Asap2, Asgr2, Aspg, Atosa, Atp1b1, Atrn, Avpr1a, Axl, B2m, Bbox1, Bcar1, Bdh1, Bgn, Bhlhe40, Bhmt, Bhmt2, Bmp1, Btg1, C1qa, C1qb, C1qc, C1s, C6, C8a, C8b, C9, Calm2, Cap1, Capn2, Ca3, Carhsp1, Ccdc107, Ccdc80, Ccl6, Ccnb2, Ccnd1, Cd14, Cd164, Cd59b, Cd5l, Cd68, Cd74, Cd81, Cd82, Cdc20, Cdc5l, Cdh2, Cdk1, Cdkn3, Cdo1, Ceacam1, Ceacam4, Cep170, Cfh, Cgn, Chka, Cited2, Cks2, Clec4f, Clpx, Cmtm6, Col14a1, Col18a1, Col1a2, Col3a1, Col6a1, Coq10a, Coq8a, Coro1c, Cp, Cps1, Crem, Crot, Csad, Csf1r, Csrp1, Cth, Ctsh, Ctss, Cxcl12, Cxxc5, Cybb, Cyp1a2, Cyp27a1, Cyp2a1, Cyp2a2, Cyp2b3, Cyp2c23, Cyp2t1, Cyp4f1, Cyp4f6, Daam1, Dab2, Dag1, Dapk1, Ddc, Ddhd1, Ddx17, Dgat2, Dhfr, Dmgdh, Dpyd, Dpys, Dynlt3, Egf, Ehbp1, Ehd3, Eif2ak1, Elovl5, Elovl6, Eml4, Enpep (PMID 24136188)
- Ext1, F10, Faah, Fabp5, Fads1, Fads2, Fasn, Fcgr2a, Fchsd2, Fcna, Fga, Fmo1, Fn1, Foxn3, Fstl1, Fuca1, Fzd8, Gadd45g, Galm, Gas6, Gata6, Gc, Gcat, Gckr, Ghr, Gk, Gldc, Gls2, Glud1, Glul, Gm2a, Gnas, Gne, Gnmt, Gns, Gpam, Gpld1, Gpt2, Grn, Gstp3, Gstz1, Gucy1a1, Gulo, H1f0, H4c8, Hal, Hao1, HBA1, Hba-a1, Hdac2, Hes6, Hhex, RT1-DMb, Hmgb2, Hoga1, Hook3, Hsd17b13, Htra1, Hyal3, Id4, Ifit2, Ifitm1, Igfals, Igfbp3, Igfbp7, Igha, Il4r, Inhba, Inhbc, Inhbe, Inhca, Irf1, Irf6, Itih1, Itih2, Ivd, Iyd, Jak1, Jup, Khk, Kmo, Kng2, Kynu, Lap3, Laptm4b, Lcmt1, Lcp1, Lect2, Lgalsl, Lgmn, Lhpp, Lipc, Lrat, Lrp5, Lta4h, Luc7l2, Ly6e, Lyve1, Lyz2, Macrod1, Man2b1, Mapk9, Mapkapk2, Marcksl1, Masp1, Mbl2, Mbtd1, Mccc2, Mfge8, Mgat4b, Mgst3, Mid1ip1, Mpp1, Mrc1, Mtarc1, Mug1, Myh9, Myo1b, Myo1d, Ndrg2, Nectin3, Nfe2l2, Nfia, Nfib, Nfil3, Nid1, Nit2, Nnt, Notch2, Npc2, Nr1h4, Nr3c1, Nrep, Nsdhl, Nt5e, Oaf, Oat, Osbpl11, Otc, Palmd, Pam, Papss2, Paqr9, Pbxip1, Pc, Pcmtd1, Pcnx1, Pdcd4, Pde4b, Pdk2 (PMID 24136188)
- Pdlim1, Pemt, Cpq, Phf20l1, Phldb2, Pkdcc, Pklr, Plaat3, Plbd1, Plpp3, Pltp, Plxna2, Pnisr, Pnrc1, Pon3, Ppa2, Ppdpf, Ppfibp2, Ppp1r21, Ppp1r3b, Ppp1r3c, Ppp2r5a, Ppp4r3b, Prdm15, Prkab1, Prodh1, Prr13, Prss23, Psmb8, Psmb9, Ptms, Ptprb, Ptprd, Ptprf, Pttg1, Pygl, R3hdm2, Rab29, Rab38, Rabep1, Rac2, Rarb, Rb1, Rbfa, Rbm26, Rbm39, Rbm5, Rbp1, Rcan1, Rdh11, Reln, Rgn, Rhou, Rig1, Rin2, Rmdn2, Rnase4, Rnf125, Rnf128, Rnf26, Rorc, Rpa1, Rreb1, Rrm2, Rsrc2, RT1-Ba, RT1-Da, RT1-S3, Rxrg, S1pr1, Sardh, Sat1, Scd, Sdc1, Sdc2, Sds, Sec63, Secisbp2l, Sectm1b, Septin7, Serpina3c, Serpina6, Serpind1, Sesn2, Sez6, Sfpq, Sgk1, Sh2d4a, Sh3bgrl, Sh3bgrl3, Shpk, Siae, Ski, Slc10a1, Slc17a2, Slc19a2, Slc22a8, Slc25a23, Slc25a25, Slc27a5, Slc28a2, Slc2a2, Slc34a2, Slc39a8, Slco1a1, Slco1b2, Slco2a1, Smarce1, Smc6, Smoc1, Snx24, Snx9, Sod3, Sorbs2, Sparc, Spink1, Srd5a1, Srebf1, Srgn, Srr, Ssx2ip, St3gal6, St6gal1, Stac3, Stag1, Steap3, Steap4, Sult1c2a, Sult1c3, Suox, Supt20h, Svil, Synj2bp, Tagln2, Tat, Tecr, Tent2, Tgfbi, Tgm2, Thrsp, Tle5, Tm7sf2, Tmem140, Tmsb4x, Tp53i3, Tpm4, Tpst2, Trap1, Trim5, Tspan7 (PMID 24136188)
- Ttyh2, Tubb2a, Tut7, Ube2c, Ube2e3, Upb1, Slc22a28, Vim, Vipr1, Wsb1, Xpc, Xpnpep2, Zfp110, Zfp36l1, Zfp386, Zkscan3 (PMID 24136188)
- Gpx1, Gsr, Sod1, Sod2 (PMID 22509279)
- Ace2 (PMID 32808185)
- Igf1 (PMID 23142791)
- Tac1 (PMID 21811393)

Nimesulide results in decreased activity of protein:
- Cat (PMID 17274466)
- Cyp19a1 (PMID 23054057)
- Gsr (PMID 22509279)
- Lct (PMID 16382204)
- Ptgs2 (PMID 17564305)

Nimesulide results in decreased expression of protein:
- Bcl2 (PMID 19772912)
- Ptges (PMID 16388017)
- Ptgs2 (PMID 16194365)
- Sod2 (PMID 22509279)

Nimesulide results in increased activity of protein:
- Casp3, Casp9 (PMID 19772912)
- Lct (PMID 16855794)

Nimesulide results in decreased activity of:
- Cat (PMID 17147060)
- Mpo (PMID 11996850)
- Tnf (PMID 15086448)

Nimesulide results in increased cleavage of protein:
- Casp3, Casp9 (PMID 22509279)

Nimesulide results in decreased expression of:
- Ifng (PMID 24136188)
- Ptgs2 (PMID 17245358)

Nimesulide affects the activity of protein:
- Lct, Si (PMID 18604318)

Nimesulide results in increased expression of protein:
- Nos2, Ogg1 (PMID 22509279)

Nimesulide affects the localization of protein:
- Bcl2 (PMID 19772912)

Nimesulide results in increased expression of:
- Il1b (PMID 24136188)

Nimesulide results in increased activity of:
- Lct (PMID 17147060)

Interactions in context:
- BAK1 results in decreased susceptibility to nimesulide (PMID 18349538)
- [camphene co-treated with geraniol] inhibits the reaction [nimesulide results in increased cleavage of CASP3 protein] (PMID 22509279)
- nimesulide inhibits the reaction [Staurosporine results in increased activity of CASP3 protein] (PMID 11296547)
- Silymarin inhibits the reaction [nimesulide results in increased cleavage of CASP3 protein] (PMID 22509279)
- [camphene co-treated with geraniol] inhibits the reaction [nimesulide results in increased cleavage of CASP9 protein] (PMID 22509279)
- Silymarin inhibits the reaction [nimesulide results in increased cleavage of CASP9 protein] (PMID 22509279)
- nimesulide inhibits the reaction [Quinolinic Acid results in decreased expression of CAT protein] (PMID 20043943)
- nimesulide inhibits the reaction [Dietary Fats results in increased expression of CCL2 mRNA] (PMID 20039930)
- nimesulide inhibits the reaction [Dietary Fats results in increased expression of CCL2 protein] (PMID 20039930)
- nimesulide inhibits the reaction [Dietary Fats results in decreased expression of CEBPA mRNA] (PMID 19247274)
- [AM 251 binds to and results in decreased activity of CNR1 protein] which results in decreased activity of nimesulide (PMID 20590570)
- nimesulide inhibits the reaction [Trinitrobenzenesulfonic Acid results in decreased activity of and results in decreased expression of CYP3A2 protein] (PMID 18079364)
- nimesulide inhibits the reaction [1-Methyl-4-phenyl-1,2,3,6-tetrahydropyridine results in increased expression of DDIT3 protein] (PMID 22940226)
- nimesulide inhibits the reaction [[KNG1 protein co-treated with F2 protein co-treated with EDN1 protein co-treated with Potassium Chloride] results in increased expression of TAC1 mRNA] (PMID 21811393)
- nimesulide inhibits the reaction [[KNG1 protein co-treated with F2 protein co-treated with EDN1 protein co-treated with Potassium Chloride] results in increased secretion of Dinoprostone] (PMID 21811393)
- nimesulide inhibits the reaction [[KNG1 protein co-treated with F2 protein co-treated with EDN1 protein co-treated with Potassium Chloride] results in increased secretion of TAC1 protein] (PMID 21811393)
- nimesulide inhibits the reaction [F2 protein affects the localization of PRKCE protein] (PMID 21811393)
- [camphene co-treated with geraniol] inhibits the reaction [nimesulide results in decreased expression of GPX1 mRNA] (PMID 22509279)
- Silymarin inhibits the reaction [nimesulide results in decreased expression of GPX1 mRNA] (PMID 22509279)
- [camphene co-treated with geraniol] inhibits the reaction [nimesulide results in decreased activity of GSR protein] (PMID 22509279)
- [camphene co-treated with geraniol] inhibits the reaction [nimesulide results in decreased expression of GSR mRNA] (PMID 22509279)
- Silymarin inhibits the reaction [nimesulide results in decreased activity of GSR protein] (PMID 22509279)
- Silymarin inhibits the reaction [nimesulide results in decreased expression of GSR mRNA] (PMID 22509279)
- nimesulide inhibits the reaction [[IFNG protein co-treated with Lipopolysaccharides] results in increased abundance of Dinoprostone] (PMID 12911628)
- nimesulide inhibits the reaction [1-Methyl-4-phenyl-1,2,3,6-tetrahydropyridine results in increased expression of IL1B mRNA] (PMID 22940226)
- nimesulide inhibits the reaction [1-Methyl-4-phenyl-1,2,3,6-tetrahydropyridine results in decreased expression of IL6 mRNA] (PMID 22940226)
- nimesulide inhibits the reaction [Dietary Fats results in increased expression of INS1] (PMID 20039930)
- nimesulide inhibits the reaction [Dietary Fats results in increased expression of INS1 protein] (PMID 19247274)
- nimesulide inhibits the reaction [KNG1 protein affects the localization of PRKCE protein] (PMID 21811393)
- [nimesulide results in decreased activity of LCT protein] which results in decreased transport of Glucose (PMID 16382204)
- nimesulide inhibits the reaction [[Sulfadimethoxine co-treated with diisopropanolnitrosamine] results in increased expression of MKI67 protein] (PMID 22387750)
- nimesulide inhibits the reaction [Trinitrobenzenesulfonic Acid results in increased activity of MPO protein] (PMID 11137876)
- nimesulide inhibits the reaction [NGF protein results in increased secretion of Dinoprostone] (PMID 21811393)
- nimesulide inhibits the reaction [NGF protein results in increased secretion of TAC1 protein] (PMID 21811393)
- nimesulide inhibits the reaction [NGF results in increased expression of TAC1 mRNA] (PMID 21811393)
- [camphene co-treated with geraniol] inhibits the reaction [nimesulide results in increased expression of NOS2 mRNA] (PMID 22509279)
- [camphene co-treated with geraniol] inhibits the reaction [nimesulide results in increased expression of NOS2 protein] (PMID 22509279)
- nimesulide inhibits the reaction [1-Methyl-4-phenyl-1,2,3,6-tetrahydropyridine results in increased expression of NOS2 protein] (PMID 22940226)
- Silymarin inhibits the reaction [nimesulide results in increased expression of NOS2 mRNA] (PMID 22509279)
- Silymarin inhibits the reaction [nimesulide results in increased expression of NOS2 protein] (PMID 22509279)
- [camphene co-treated with geraniol] inhibits the reaction [nimesulide results in increased expression of OGG1 protein] (PMID 22509279)
- Silymarin inhibits the reaction [nimesulide results in increased expression of OGG1 protein] (PMID 22509279)
- nimesulide inhibits the reaction [Dietary Fats results in decreased expression of PPARG mRNA] (PMID 19247274)
- nimesulide inhibits the reaction [1-Methyl-4-phenyl-1,2,3,6-tetrahydropyridine results in increased expression of PTGS2 protein] (PMID 22940226)
- nimesulide inhibits the reaction [Dietary Fats results in increased expression of PTGS2] (PMID 20039930)
- nimesulide inhibits the reaction [Dietary Fats results in increased expression of PTGS2 mRNA] (PMID 19247274)
- nimesulide promotes the reaction [Carrageenan results in increased expression of PTGS2 protein] (PMID 17258197)
- [nimesulide results in decreased activity of PTGS2 protein] which results in increased susceptibility to Morphine (PMID 14511336)
- [nimesulide results in decreased expression of PTGS2 protein] which results in decreased abundance of Dinoprostone (PMID 16194365)
- [nimesulide results in decreased expression of PTGS2] which results in increased activity of anandamide (PMID 17245358)
- nimesulide inhibits the reaction [1-Methyl-4-phenyl-1,2,3,6-tetrahydropyridine affects the localization of RELA protein] (PMID 22940226)
